CHKA
Type: protein
Organism: Homo sapiens
Identifier: P35790
Protein name: Choline kinase alpha

Targets:
- CHKA up-regulates the activity of EGFR by binding. PMID 21822308
- CHKA up-regulates the quantity of choline phosphate(1-) (small molecule) by chemical modification. PMID 27149373
- CHKA down-regulates the quantity of choline (small molecule) by chemical modification. PMID 27149373
- CHKA up-regulates the activity of TUT1 by phosphorylation. PMID 21729869
- CHKA down-regulates the activity of CTNNB1 by phosphorylation. PMID 11818547
- CHKA destabilizes DEPTOR by phosphorylation at Ser287, Ser286. PMID 22017875
- CHKA destabilizes KDR by phosphorylation. PMID 22711876
- CHKA down-regulates the activity of LPIN1 by phosphorylation. PMID 28049764
- CHKA destabilizes MDM2 by phosphorylation. PMID 20708156
- CHKA destabilizes NCOA3 by phosphorylation. PMID 21577200
- CHKA destabilizes PLIN2 by phosphorylation at Tyr232. PMID 34929314
- CHKA destabilizes PLIN3 by phosphorylation at Tyr251. PMID 34929314
- CHKA down-regulates the activity of SRC by phosphorylation at Tyr530. PMID 28784162
- CHKA down-regulates the activity of VANGL2 by phosphorylation. PMID 31090542